muconate cycloisomerase
KEGG ortholog K01856
Symbol: catB
EC: 5.5.1.1

## Reactions catalysed
  4-Methylmuconolactone <=> 3-Methyl-cis,cis-hexadienedioate (R05300)
  3-Chloro-cis,cis-muconate <=> Protoanemonin + Hydrochloric acid + CO2 (R05390)
  cis,cis-Muconate <=> (S)-5-Oxo-2,5-dihydrofuran-2-acetate (R06989)
  3-Fluoro-cis,cis-muconate <=> 4-Fluoromuconolactone (R08116)
  3-Methyl-cis,cis-hexadienedioate <=> 3-Methylmuconolactone (R09229)

## Pathways
  Chlorocyclohexane and chlorobenzene degradation (map00361)
  Benzoate degradation (map00362)
  Fluorobenzoate degradation (map00364)
  Toluene degradation (map00623)
  Metabolic pathways (map01100)
  Microbial metabolism in diverse environments (map01120)
  Degradation of aromatic compounds (map01220)

## Modules
  Catechol ortho-cleavage, catechol => 3-oxoadipate (M00568)

## Functional classification
  Enzymes > 5. Isomerases > 5.5  Intramolecular lyases > 5.5.1  Intramolecular lyases (only sub-subclass identified to date) > 5.5.1.1  muconate cycloisomerase

## Genes in model organisms
  Pseudomonas aeruginosa PAO1: catB

## Cross-references
  GO: 0018849

## References
  Aldrich TL et al. Cloning and complete nucleotide sequence determination of the catB gene encoding cis,cis-muconate lactonizing enzyme. Gene 52:185-95 (1987) PMID:3609743
